Lipopolysaccharide biosynthesis in Escherichia coli O7:K1 (strain IAI39 / ExPEC)

Class: Bacterial outer membrane biogenesis

Member: Bifunctional polymyxin resistance protein ArnA, gene arnA (ECIAI39_2402), UniProt B7NNT4, EC 2.1.2.13, 1.1.1.305
  UDP-alpha-D-glucuronate + NAD(+) = UDP-beta-L-threo-pentopyranos-4-ulose + CO2 + NADH [RHEA:24702]
  UDP-4-amino-4-deoxy-beta-L-arabinose + (6R)-10-formyltetrahydrofolate = UDP-4-deoxy-4-formamido-beta-L-arabinose + (6S)-5,6,7,8-tetrahydrofolate + H(+) [RHEA:24706]
  Evidence for the pathway: by sequence model
Member: UDP-4-amino-4-deoxy-L-arabinose--oxoglutarate aminotransferase, gene arnB (ECIAI39_2400), UniProt B7NNT2, EC 2.6.1.87
  UDP-4-amino-4-deoxy-beta-L-arabinose + 2-oxoglutarate = UDP-beta-L-threo-pentopyranos-4-ulose + L-glutamate [RHEA:24710]
  Cofactors: pyridoxal 5'-phosphate
  Function: Catalyzes the conversion of UDP-4-keto-arabinose (UDP-Ara4O) to UDP-4-amino-4-deoxy-L-arabinose (UDP-L-Ara4N). The modified arabinose is attached to lipid A and is required for resistance to polymyxin and cationic antimicrobial peptides.
  Evidence for the pathway: by sequence model
Member: Undecaprenyl-phosphate 4-deoxy-4-formamido-L-arabinose transferase, gene arnC (ECIAI39_2401), UniProt B7NNT3, EC 2.4.2.53
  UDP-4-deoxy-4-formamido-beta-L-arabinose + di-trans,octa-cis-undecaprenyl phosphate = 4-deoxy-4-formamido-alpha-L-arabinopyranosyl di-trans,octa-cis-undecaprenyl phosphate + UDP [RHEA:27722]
  Location: Cell inner membrane; Multi-pass membrane protein
  Function: Catalyzes the transfer of 4-deoxy-4-formamido-L-arabinose from UDP to undecaprenyl phosphate. The modified arabinose is attached to lipid A and is required for resistance to polymyxin and cationic antimicrobial peptides.
  Evidence for the pathway: by sequence model
Member: Probable 4-deoxy-4-formamido-L-arabinose-phosphoundecaprenol deformylase ArnD, gene arnD (ECIAI39_2403), UniProt B7NNT5, EC 3.5.1.n3
  4-deoxy-4-formamido-alpha-L-arabinopyranosyl di-trans,octa-cis-undecaprenyl phosphate + H2O = 4-amino-4-deoxy-alpha-L-arabinopyranosyl di-trans,octa-cis-undecaprenyl phosphate + formate [RHEA:27734]
  Function: Catalyzes the deformylation of 4-deoxy-4-formamido-L-arabinose-phosphoundecaprenol to 4-amino-4-deoxy-L-arabinose-phosphoundecaprenol. The modified arabinose is attached to lipid A and is required for resistance to polymyxin and cationic antimicrobial peptides.
  Evidence for the pathway: by sequence model
Member: Probable 4-amino-4-deoxy-L-arabinose-phosphoundecaprenol flippase subunit ArnE, gene arnE (ECIAI39_2405), UniProt B7NNT7
  Location: Cell inner membrane; Multi-pass membrane protein
  Function: Translocates 4-amino-4-deoxy-L-arabinose-phosphoundecaprenol (alpha-L-Ara4N-phosphoundecaprenol) from the cytoplasmic to the periplasmic side of the inner membrane.
  Evidence for the pathway: by sequence model
Member: Probable 4-amino-4-deoxy-L-arabinose-phosphoundecaprenol flippase subunit ArnF, gene arnF (ECIAI39_2406), UniProt B7NNT8
  Location: Cell inner membrane; Multi-pass membrane protein
  Function: Translocates 4-amino-4-deoxy-L-arabinose-phosphoundecaprenol (alpha-L-Ara4N-phosphoundecaprenol) from the cytoplasmic to the periplasmic side of the inner membrane.
  Evidence for the pathway: by sequence model
Member: 2-dehydro-3-deoxyphosphooctonate aldolase, gene kdsA (ECIAI39_1551), UniProt B7NUY1, EC 2.5.1.55
  D-arabinose 5-phosphate + phosphoenolpyruvate + H2O = 3-deoxy-alpha-D-manno-2-octulosonate-8-phosphate + phosphate [RHEA:14053]
  Location: Cytoplasm
  Evidence for the pathway: by sequence model
